T3 (made or released through DIO3+TG)
Organism: Homo sapiens

Receptors in cell-cell communication lists:
- THRA (Thyroid hormone receptor alpha): listed by CellChatDB v2; Triiodothyronine signalling; non-protein signaling
- THRB (Thyroid hormone receptor beta): listed by CellChatDB v2; Triiodothyronine signalling; non-protein signaling